a trans-delta2-cis-delta5-C24:2-[acp] (cpd28614) in ModelSEED biochemistry

formula C38H68N3O9PR2S, charge 0; SMILES *[NH2+][C@@H](COP(=O)([O-])OCC(C)(C)[C@@H](O)C(=O)NCCC(=O)NCCSC(=O)/C=C/C/C=C\CCCCCCCCCCCCCCCCCC)C(*)=O

Synonyms: a (2E,5Z)-tetracosa-2,5-dienoyl-[acp]; trans-D2-cis-D5-lignoceroyl-ACPs

MetaCyc trans-D2-cis-D5-lignoceroyl-ACPs

Formed in:
- a cis-delta5-3-hydroxyC24:1-[acp] <=> H2O + a trans-delta2-cis-delta5-C24:2-[acp] (rxn26603)
Consumed in:
- NADH + H+ + a trans-delta2-cis-delta5-C24:2-[acp] <=> NAD + a cis-delta5-C24:1-[acp] (rxn26577, EC 1.3.1.10)